An enzyme

[Reaction]
  dolichyl beta-D-mannosyl phosphate + alpha-D-Man-(1->2)-alpha-D-Man-(1->2)-alpha-D-Man-(1->3)-[alpha-D-Man-(1->2)-alpha-D-Man-(1->3)-alpha-D-Man-(1->6)]-beta-D-Man-beta-(1->4)-beta-D-GlcNAc-(1->4)-alpha-D-GlcNAc-diphosphodolichol = alpha-D-Man-alpha-(1->2)-alpha-D-Man-(1->2)-alpha-D-Man-(1->3)-[alpha-D-Man-(1->2)-alpha-D-Man-(1->3)-[alpha-D-Man-(1->6)]-alpha-D-Man-(1->6)]-beta-D-Man-(1->4)-beta-D-GlcNAc-(1->4)-alpha-D-GlcNAc-diphosphodolichol + dolichyl phosphate

[Reactions in KEGG]
  Dolichyl phosphate D-mannose + G10596 <=> Dolichyl phosphate + G10597 (R06260)

[Substrates]
  dolichyl beta-D-mannosyl phosphate; alpha-D-Man-(1->2)-alpha-D-Man-(1->2)-alpha-D-Man-(1->3)-[alpha-D-Man-(1->2)-alpha-D-Man-(1->3)-alpha-D-Man-(1->6)]-beta-D-Man-beta-(1->4)-beta-D-GlcNAc-(1->4)-alpha-D-GlcNAc-diphosphodolichol

[Products]
  alpha-D-Man-alpha-(1->2)-alpha-D-Man-(1->2)-alpha-D-Man-(1->3)-[alpha-D-Man-(1->2)-alpha-D-Man-(1->3)-[alpha-D-Man-(1->6)]-alpha-D-Man-(1->6)]-beta-D-Man-(1->4)-beta-D-GlcNAc-(1->4)-alpha-D-GlcNAc-diphosphodolichol; dolichyl phosphate

[Pathways]
  N-Glycan biosynthesis (map00510)
  Various types of N-glycan biosynthesis (map00513)
  Metabolic pathways (map01100)

This enzyme is dolichyl-P-Man:Man7GlcNAc2-PP-dolichol alpha-1,6-mannosyltransferase.
EC 2.4.1.260
Class: Transferases > Glycosyltransferases > Hexosyltransferases
Systematic name: dolichyl beta-D-mannosyl-phosphate:alpha-D-Man-(1->2)-alpha-D-Man-(1->2)-alpha-D-Man-(1->3)-[alpha-D-Man-(1->2)-alpha-D-Man-(1->3)-alpha-D-Man-(1->6)]-beta-D-Man-beta-(1->4)-beta-D-GlcNAc-(1->4)-alpha-D-GlcNAc-diphosphodolichol 6-alpha-D-mannosyltransferase (configuration-inverting)
Also called: ALG12; ALG12 mannosyltransferase; ALG12 alpha1,6mannosyltransferase; dolichyl-P-mannose:Man7GlcNAc2-PP-dolichyl mannosyltransferase; dolichyl-P-Man:Man7GlcNAc2-PP-dolichyl alpha6-mannosyltransferase; EBS4; Dol-P-Man:Man7GlcNAc2-PP-Dol alpha-1,6-mannosyltransferase; dolichyl beta-D-mannosyl phosphate:D-Man-alpha-(1->2)-D-Man-alpha-(1->2)-D-Man-alpha-(1->3)-[D-Man-alpha-(1->2)-D-Man-alpha-(1->3)-D-Man-alpha-(1->6)]-D-Man-beta-(1->4)-D-GlcNAc-beta-(1->4)-D-GlcNAc-diphosphodolichol alpha-1,6-mannosyltransferase

[Comment]
  The formation of N-glycosidic linkages of glycoproteins involves the ordered assembly of the common Glc3Man9GlcNAc2 core-oligosaccharide on the lipid carrier dolichyl diphosphate. Early mannosylation steps occur on the cytoplasmic side of the endoplasmic reticulum with GDP-Man as donor, the final reactions from Man5GlcNAc2-PP-Dol to Man9Glc-NAc2-PP-Dol on the lumenal side use dolichyl beta-D-mannosyl phosphate.

[Orthologs]
  alpha-1,6-mannosyltransferase (ALG12, K03847): human ALG12; budding yeast ALG12; Arabidopsis ALG12

[History]
  EC 2.4.1.260 created 1976 as EC 2.4.1.130, part transferred 2011 to EC 2.4.1.160, modified 2012

[References]
  Frank CG and Aebi M. ALG9 mannosyltransferase is involved in two different steps of lipid-linked oligosaccharide biosynthesis. Glycobiology 15:1156-63 (2005) PMID:15987956
  Hong Z et al. Mutations of an alpha1,6 mannosyltransferase inhibit endoplasmic reticulum-associated degradation of defective brassinosteroid receptors in Arabidopsis. Plant Cell 21:3792-802 (2009) PMID:20023196
  Cipollo JF and Trimble RB. The Saccharomyces cerevisiae alg12delta mutant reveals a role for the middle-arm  alpha1,2Man- and upper-arm alpha1,2Manalpha1,6Man- residues of Glc3Man9GlcNAc2-PP-Dol in regulating glycoprotein glycan processing in the endoplasmic reticulum and Golgi apparatus. Glycobiology 12:749-62 (2002) PMID:12460943
  Grubenmann CE et al. ALG12 mannosyltransferase defect in congenital disorder of glycosylation type lg. Hum Mol Genet 11:2331-9 (2002) PMID:12217961
